Signaling by NOTCH1 PEST Domain Mutants in Cancer

Organism: Homo sapiens
Source: Reactome R-HSA-2644602

Part of: Signaling by NOTCH1 in Cancer
Child pathways:
- Constitutive Signaling by NOTCH1 PEST Domain Mutants

NOTCH1 PEST domain mutations are frequently found in T-cell acute lymphoblastic leukemia (T-ALL). PEST domain mutations interfere with ubiquitination-mediated NOTCH1 downregulation and result in prolonged half-life of the intracellular NOTCH1 fragment, NICD1, and increased NICD1 transcriptional activity (Weng et al. 2004, Thompson et al. 2007, O'Neil et al. 2007).
Evidence (PubMed): 15472075, 17646409, 17646408

Participating genes (sub-pathways included) (58): ADAM10, ADAM17, APH1A, APH1B, CCNC, CDK8, CREBBP, CUL1, DLL1, DLL4, EP300, FBXW7, HDAC1, HDAC10, HDAC11, HDAC2, HDAC3, HDAC4, HDAC5, HDAC6, HDAC7, HDAC8, HDAC9, HES1, HES5, HEY1, HEY2, HEYL, JAG1, JAG2, KAT2A, KAT2B, MAML1, MAML2, MAML3, MAMLD1, MIB1, MIB2, MYC, NCOR1, NCOR2, NCSTN, NEURL1, NEURL1B, NOTCH1, PSEN1, PSEN2, PSENEN, RBPJ, RBX1, RPS27A, SKP1, SNW1, TBL1X, TBL1XR1, UBA52, UBB, UBC